4-hydroxylaminotoluene (cpd25579) in ModelSEED biochemistry

formula C7H9NO, charge 0, mass 123.0; SMILES Cc1ccc(NO)cc1; InChIKey AGJOAIMUXIQLCN-UHFFFAOYSA-N

MetaCyc CPD-9146

Formed in:
- 4 H+ + 4-Nitrotoluene => H2O + 4-hydroxylaminotoluene (rxn25175)
- 2 NADPH + 2 H+ + 4-Nitrotoluene => H2O + 2 NADP + 4-hydroxylaminotoluene (rxn42048)
Consumed in:
- 4-hydroxylaminotoluene <=> 2-amino-5-methylphenol (rxn25176)